Organism: Homo sapiens

Regulation collected from pathway and interaction resources:
Binding partners, no direction known: PPP1CA [HINT, IntAct; PMID 19389623, 21382349]; PPP1CC [HINT, HuRI, Lit-BM-17; PMID 21382349]

Intercellular roles and location: intracellular

Target: SAXO4
Identifier: Q7Z5V6
Protein name: Stabilizer of axonemal microtubules 4